EC 3.4.22.B64: sortase D (BRENDA)
Reaction: Sortase D cleaves major pilin protein (BcpA) precursor between the threonine and the glycine residues of its LPXTG sorting signal and catalyzes formation of an amide bond between threonine of the sorting signal and lysine in the YPKN motif of another BcpA subunit. BcpA cleavage by SrtD leads to the assembly of pili. The acyl enzyme of SrtD can be viewed as an assembly platform for the capture of polymerized pili via thioester linked intermediates with the C-terminal threonine of the last pilin subunit.
Class: Hydrolases > Acting on peptide bonds (peptidases) > Cysteine endopeptidases
Synonyms: pilin-specific sortase D, pilus-associated sortase D, sortase D, sortase SrtD, SrtD

Protein:
- Corynebacterium diphtheriae, Corynebacterium diphtheriae NCTC13129, Bacillus anthracis, Bacillus cereus, Streptococcus pneumoniae [Ton-That 2004, Budzik 2008a, Budzik 2009, Fไlker 2008, Budzik 2008b, Spirig 2011]

Natural substrates and products:
- Corynebacterium diphtheriae SpaA pili are composed of three pilin subunits, SpaA, SpaB and SpaC. SpaA, the major pilin protein, is distributed uniformly along the pilus shaft, whereas SpaB is observed at regular intervals, and SpaC seems to be positioned at the pilus tip. Deletion of sortase gene srtD does not affected SpaA pilus assembly, polymerization of SpaA precursor into high-molecular-weight species or polymerization of SpaB into SpaBHMW complexes. When the main fimbrial subunit of Actinomyces naeslundii type I fimbriae, FimA, is expressed in Corynebacterium diphtheriae, FimA is polymerized to form short fibres. Although Corynebacterium diphtheriae does not depend on other actinomycetal genes for FimA polymerization, this process involves the pilin motif and the sorting signal of FimA as well as corynebacterial sortase D; Corynebacterium diphtheriae, Corynebacterium diphtheriae NCTC13129 [Ton-That 2004]
- of the three genes for structural subunits, rrgB encodes the major pilin, while rrgA and rrgC encode ancillary pilin subunits decorating the pilus shaft and tip. Deletion of all three pilus associated sortase genes, srtB, srtC and srtD, completely prevents pilus biogenesis. SrtD does not act as a pilus subunit polymerase, but instead is required for wild-type focal presentation of the pilus at the cell surface; Streptococcus pneumoniae [Fไlker 2008]
- major pilin protein BcpA precursor + H2O -> ? (BcpA cleavage by SrtD leads to the assembly of pili, fibrous structures formed by intermolecular amide bonds between the C-terminal threonine of cleaved sorting signals (Thr522) and the conserved lysine residue of the YPKN motif (Lys162). The acyl enzyme of SrtD can be viewed as an assembly platform for the capture of polymerized pili via thioester linked intermediates with the C-terminal threonine of the last pilin subunit); Bacillus cereus [Budzik 2008b]
- pilin protein BcpA + H2O -> ? (Bacillus cereus and other Gram-positive bacteria elaborate pili via a sortase D-catalyzed transpeptidation mechanism from major and minor pilin precursor substrates. After cleavage of the LPXTG sorting signal of the major pilin, BcpA, sortase D forms an amide bond between the C-terminal threonine and the amino group of lysine within the YPKN motif of another BcpA subunit. The IPNTG sorting signal of BcpB, the minor pilin, is cleaved by sortase D but not by sortase A. The C-terminal threonine of BcpB is amide-linked to the YPKN motif of BcpA, thereby positioning BcpB at the tip of pili); Bacillus cereus [Budzik 2009]
- pilin protein BcpA + H2O -> ? (the major pilin protein BcpA is cleaved between the threonine and the glycine of its C-terminal LPXTG motif sorting signal. The resulting acyl enzyme intermediate is relieved by the nucleophilic attack of the side-chain amino group of lysine within the YPKN motif of another BcpA subunit. Cell wall anchoring of assembled BcpA pili requires sortase A, which also cleaves the LPXTG sorting signal of BcpA between its threonine and glycine residues); Bacillus anthracis [Budzik 2008a]
- pilin protein BcpB + H2O -> ? (Bacillus cereus and other Gram-positive bacteria elaborate pili via a sortase D-catalyzed transpeptidation mechanism from major and minor pilin precursor substrates. After cleavage of the LPXTG sorting signal of the major pilin, BcpA, sortase D forms an amide bond between the C-terminal threonine and the amino group of lysine within the YPKN motif of another BcpA subunit. The IPNTG sorting signal of BcpB, the minor pilin, is cleaved by sortase D but not by sortase A. The C-terminal threonine of BcpB is amide-linked to the YPKN motif of BcpA, thereby positioning BcpB at the tip of pili); Bacillus cereus [Budzik 2009]

Substrates and products:
- major pilin protein BcpA precursor + H2O -> ? (sortase D cleaves the BcpA precursor between the threonine and the glycine residues of its LPXTG sorting signal and catalyzes formation of an amide bond between threonine of the sorting signal and lysine in the YPKN motif of another BcpA subunit. BcpA cleavage by SrtD leads to the assembly of pili, fibrous structures formed by intermolecular amide bonds between the C-terminal threonine of cleaved sorting signals (Thr522) and the conserved lysine residue of the YPKN motif (Lys162). The acyl enzyme of SrtD can be viewed as an assembly platform for the capture of polymerized pili via thioester linked intermediates with the C-terminal threonine of the last pilin subunit); Bacillus cereus [Budzik 2008b]
- pilin protein BcpA + H2O -> ? (the major pilin protein BcpA is cleaved between the threonine and the glycine of its C-terminal LPXTG motif sorting signal. The resulting acyl enzyme intermediate is relieved by the nucleophilic attack of the side-chain amino group of lysine within the YPKN motif of another BcpA subunit); Bacillus anthracis [Budzik 2008a]
- pilin protein BcpB + H2O -> ? (the IPNTG sorting signal of BcpB, the minor pilin, is cleaved by sortase D but not by sortase A. The C-terminal threonine of BcpB is amide-linked to the YPKN motif of BcpA, thereby positioning BcpB at the tip of pili); Bacillus cereus [Budzik 2009]

Function:
- physiological function (sortase D links major pilin protein BcpA and minor tip pilin BcpB together. The enzyme cleaves related sorting signals within BcpA (LPVTG) and BcpB (IPNTG), and catalyses a transpeptidation that joins the threonine residues in each signal to the side-chain of Lys162 in BcpA (located within a pilin motif)); Bacillus cereus [Spirig 2011]

Variants:
- C207A (although sortase C207A is expressed at the same level as the wild-type enzyme, the mutant was unable to cleave IsdX1SS-GST substrate); Bacillus anthracis [Budzik 2008a]

Names used:
- pilin-specific sortase D; Bacillus anthracis [Budzik 2008a]
- sortase D; Bacillus anthracis [Budzik 2008a]
- SrtD; Corynebacterium diphtheriae, Bacillus cereus [Ton-That 2004, Spirig 2011]

References:
[Ton-That 2004] Ton-That, H.; Marraffini, L.A.; Schneewind, O. Sortases and pilin elements involved in pilus assembly of Corynebacterium diphtheriae (2004), Mol. Microbiol., 53, 251-261.
[Budzik 2008a] Budzik, J.M. Oh, S.Y.; Schneewind, O.: Cell wall anchor structure of BcpA pili in Bacillus anthracis (2008), J. Biol. Chem., 283, 36676-3686.
[Budzik 2009] Budzik, J.M.; Oh, S.Y. Schneewind, O.: Sortase D forms the covalent bond that links BcpB to the tip of Bacillus cereus pili (2009), J. Biol. Chem., 284, 12989-12997.
[Fไlker 2008] Fไlker, S.; Nelson, A.L.; Morfeldt, E.; Jonas, K.; Hultenby, K.; Ries, J.; Melefors, O.; Normark, S.; Henriques-Normark, B. Sortase-mediated assembly and surface topology of adhesive pneumococcal pili (2008), Mol. Microbiol., 70, 595-607.
[Budzik 2008b] Budzik, J.M.; Marraffini, L.A.; Souda, P.; Whitelegge, J.P.; Faull, K.F.; Schneewind, O. Amide bonds assemble pili on the surface of bacilli (2008), Proc. Natl. Acad. Sci. USA, 105, 10215-10220.
[Spirig 2011] Spirig, T.; Weiner, E.; Clubb, R. Sortase enzymes in Gram-positive bacteria (2011), Mol. Microbiol., 82, 1044-1059.